Transport between c and lp in Rhodotorula toruloides
Subsystem of rhto, a genome-scale metabolic model of Rhodotorula toruloides. It holds 2 reactions.

reaction | equation | compartment | EC | gene rule | PMID
linoleate transport, cytoplasm-lipid particle | linoleate [cytoplasm] ⇌ linoleate [lipid particle] | several | - | - | -
linolenate transport, cytoplasm-lipid particle | linolenate [cytoplasm] ⇌ linolenate [lipid particle] | several | - | - | -